Nkx2-2os (MGI:MGI:3652259)
GO-CAM causal activity model. Organism: Mus musculus.

Annotated activities:
- Nkx2-2os acts causally upstream of or within positive regulation of oligodendrocyte differentiation (occurs in corpus striatum) [direct assay: PMID 18538132]
- Nkx2-2os acts causally upstream of or within positive regulation of gene expression (input Nkx2-2) [direct assay: PMID 18538132]
- Nkx2-2os has no recorded molecular function [no data found: GO_REF:0000015]
Other statements:
- Nkx2-2os (located in cytoplasm (part of neural stem cell; part of corpus striatum)) [direct assay: PMID 18538132]